# UME6 regulon (part 1 of 7)

Organism: Saccharomyces cerevisiae S288c
Source: YEASTRACT+
Targets: 6067 genes: 421 with DNA binding evidence, 6057 with expression evidence, 411 with both
Sign: positive means that the factor raises the gene's expression

ChIP (direct evidence; Goldmark 2000, PMID 11081629). Strain W303. Condition: YEPD; 30.C; early-log phase. Genes bound (1):
INO1

ChIP (direct evidence; Carrozza 2005, PMID 16314178). Strain S288c. Condition: YPD medium; mid-log phase. Genes bound (1):
HO

ChIP (direct evidence; Jani 2008, PMID 19019152). Strain S288c. Condition: presence or absence of inositol and choline. Genes bound (1):
PIS1

DNA footprinting (direct evidence; Munding 2010, PMID 21123654). Strain S288c. Condition: YPD medium; mid-log phase. Genes negatively regulated (1):
SPO13

ChIP (direct evidence; Bartholomew 2012, PMID 22733735). Strain S288c. Condition: Cells under nitrogen limitation. Genes bound (1):
INO1

ChIP (direct evidence; Law 2014, PMID 24298021). Strain S288c. Condition: mid-log phase. Genes bound (1):
SPO13

ChIP (direct evidence; Aihara 2014, PMID 24838945). Strain S288c. Condition: Nitrogen starvation. Genes bound (2):
ATG32, ATG8

ChIP (direct evidence; Lardenois 2015, PMID 25477386). Strain S288c. Condition: SPII medium. Genes bound (1):
CFT2

ChIP (direct evidence; Lardenois 2015, PMID 25477386). Strain S288c. Condition: YPD. Genes bound (1):
RTT10

ChIP (direct evidence; Becker 2015, PMID 25662576). Strain S288c. Condition: YPD. Genes bound (2):
ADY2, ACH1

ChIP (direct evidence; Liu 2015, PMID 25708805). Strain S288c. Condition: YPA growth. Genes bound (1):
BOI1

ChIP (direct evidence; Lardenois 2015, PMID 25957495). Strain S288c. Condition: SPII medium. Genes bound (1):
COM2

ChIP (direct evidence; Lardenois 2015, PMID 25957495). Strain S288c. Condition: YPD. Genes bound (2):
SPO13, SIP4

ChIP (direct evidence; Chia 2016, PMID 27605516). Strain S288c. Condition: YPD. Genes bound (1):
IME4

ChIP (direct evidence; Chen 2017, PMID 28906249). Strain SK1. Condition: Cells expressing Ume6-3V5 grown in BYTA medium (1% yeast extract, 2% bacto tryptone, 1% potassium acetate, 50 mM potassium phthalate). Genes bound (2):
NDC80, IME2

ChIP (direct evidence; Chen 2017, PMID 28906249). Strain SK1. Condition: Cells expressing Ume6-3V5 grown in YPD medium. Genes bound (1):
NDC80

ChIP (direct evidence; Chen 2017, PMID 28906249). Strain SK1. Condition: Cells expressing Ume6-3V5 grown in sporulation medium (0.5% (w/v) potassium acetate, pH 7, 0.02% (w/v) raffinose). Genes bound (1):
NDC80

ChIP (direct evidence; Parnell 2019, PMID 31167839). Strain W303. Condition: YPD medium 30.C. Genes bound (1):
HO

ChIP (direct evidence; Raithatha 2021, PMID 33941619). Strain DSY1700. Condition: YPD medium. Genes bound (2):
SPO13, IME2

ChIP (direct evidence; Raithatha 2021, PMID 33941619). Strain DSY1700. Condition: Sporulation medium. Genes bound (2):
SPO13, IME2

ChIP (direct evidence; Raithatha 2021, PMID 33941619). Strain DSY1700. Condition: YP Acetate medium. Genes bound (2):
SPO13, IME2

lacZ - wt vs mutant promoter sequence (direct evidence; Bowdish 1993, PMID 8455605). Strain S288c. Condition: growth in YEPAc. Genes negatively regulated (1):
IME2

DNA footprinting (direct evidence; Steber 1995, PMID 8618927). Strain S288c. Genes bound (2):
IME2, SPO1

EMSA (direct evidence; Sweet 1997, PMID 9343383). Strain S288c. Condition: in vitro. Genes bound (4):
RAD2, SPO13, RAD7, RAD53

Chip-on-chip (direct evidence; Harbison 2004, PMID 15343339). Strain S288c. Condition: YPD medium; mid-log phase. Genes bound (132):
CYC8, RAD16, YBR184W, PGI1, AGP1, KCC4, TVS1, GDH2, UGA4, NUS1, CDC34, PST1, RLI1, UBC13, CTA1, DPP1, ZIP1, GIC2, GNP1, SMT3, YEL025C, RIP1, MEI4, SWI4, LSM4,
COM2, RPS26B, DMC1, FRS2, GAT1, IGD1, HFM1, RMR1, STR3, YGR067C, YGR069W, HUA1, YTA7, PXR1, YOR1, GOS1, ECM29, SPL2, ARO9, YHR138C, SPO16, RTT107, BCY1, GAT4, VLD1,
INO1, YJL152W, GSM1, MEF2, VPS55, JHD2, DMO1, DHR2, RNP1, UBI4, YLL037W, RRT7, FRA1, YLL020C, KNS1, YLR012C, GAT3, IOC2, KIN2, YLR112W, AVL9, CFT2, RED1, CTS1, YLR297W,
CDC3, NKP2, YLR317W, DIF1, CAR2, RRN11, CAT2, NAT4, PDS5, SRT1, ILV2, HSC82, ICY1, CAT8, GPI12, HAS1, TDA1, UBP10, PGA2, YOL131W, NDJ1, IZH4, PKH2, YPQ1, DDR2,
BUD21, CRC1, RAS1, SNF2, YPK9, YOR338W, MSC6, YIG1, CSM4, BEM4, CDC60, YFS1, IRC15, SWI1, ICL2, APL4, CSR2, SUE1, TIF3, MMS1, ACS1, FLC2, ATG8, YBL077W, PRX1,
KIP1, DPB11, SIP4, IRC8, SDH9, YOL103W-B, YOL103W-A

Chip-on-chip (direct evidence; Harbison 2004, PMID 15343339). Strain S288c. Genes bound (35):
SSH1, YBR284W, FYV5, PRD1, ARO3, EAF1, GSY1, NQM1, MES1, YGR266W, SSZ1, SAE3, NDT80, PAN6, NDC80, UTP25, ICE2, YIL032C, ULP2, SFC1, FOX2, FCF2, IES3, HSP60, LCB5,
YML122C, GTR1, SUB1, YET2, LCB1, PRC1, DUG3, TRM11, HRP1, ACH1

ChIP-exo (direct evidence; Rossi 2021, PMID 33692541). Strain BY4741. Condition: YPD medium, 25.C. Genes bound (336):
NHP6B, TEF2, MEC1, YBR184W, PCH2, YBR197C, TAF5, SWC5, RIB5, MRPL27, YBR284W, COS2, CHA1, PRD1, YCL042W, GLK1, ADY2, YCR025C, NPP1, TVS1, COS7, HO, GDH2, NUS1, CLB3,
MSH5, PPH21, RPL41B, LUC7, YDL086W, BDF2, SIT4, RAD55, SED1, BMH2, UME6, AHA1, IVY1, CTA1, RKM4, GIC2, EAF1, PHO92, ECM11, PAC11, SMT3, API2, SNA2, YEL025C, GTT3,
HEM14, BUD25, FAA2, MEI4, ACA1, PIC2, FCY2, SWI4, LSM4, COM2, LSM5, SCC4, PDA1, TOG1, PUG1, COS4, ACT1, TUB2, RPO41, MDJ1, YFL015C, HSP12, IGD1, YFR018C, RPL29,
RMR1, VRG4, CHC1, POX1, STR3, MND1, SCS3, MET13, SRM1, PUS2, PYC1, HOP2, PMA1, YGR054W, MUP1, YGR067C, ART5, TPC1, BTN2, TDH3, XKS1, YAP1802, MPC3, MES1, YTA7,
PXR1, COS8, CBP2, YHL037C, ECM29, RIM4, ERG11, SPO13, SSZ1, RRP3, SAE3, SFB3, EPT1, ARO9, SPO16, RTT107, ENO2, IMD2, PAN6, RRT14, STH1, POG1, HOP1, RGI2, VHR1,
YIL055C, YIL054W, GPP1, SYG1, ATG45, GAT4, INO1, PRM10, IME2, GSM1, MEF2, POL31, TDH2, JSN1, BUD4, RPL43B, DMO1, ATP2, RSF2, YJR128W, COS5, JEN1, PTK1, DPH2, CNB1,
EBP2, NNK1, YKL097C, CWP2, SMY1, DHR2, PTM1, ATP7, PUT3, FOX2, YKR041W, UTH1, RNP1, RPL8B, UBI4, ENT4, RRT7, FRA1, COX19, IOC2, KIN2, CCW12, AVL9, ACE2, USB1,
HSP60, TMA7, RED1, RPS28B, CTS1, YLR287C, YLR297W, CDC3, NKP2, CHS5, MID2, RPL26A, ATP10, CST9, BDF1, PUN1, YLR415C, DIF1, CAR2, FPR4, COS3, PHO84, YML122C, CAC2, CUE4,
RPM2, SML1, TRM9, UBX2, SOK2, NAT4, MOT3, PDS5, SRT1, SPG4, ILV2, REC114, GID8, GAT2, PSO2, HSC82, ICY1, COA6, FAA4, CAT8, TDA1, LCB1, FKS3, COS1, YPT11,
PCL1, POP3, HCH1, BNI1, ALP1, ATG2, ZWF1, NAR1, MER1, DUG3, SWT21, UBP10, PGA2, ALF1, ESBP6, ASI3, SIS1, CIT1, HPF1, YOL131W, HRP1, SHR5, ZEO1, NDJ1, PKH2,
TRM10, ADH1, DDR2, HTZ1, PLB3, YOR019W, HSP10, ASE1, RTS2, BUD21, RAS1, RGS2, BAG7, ATG40, PDR5, RPL33B, ENV9, SRL1, YOR268C, SNF2, YPK9, GNT1, TEA1, YOR338W, YOR342C,
TYE7, MEK1, YIG1, CSM4, CTI6, BEM4, CDC60, ODC1, CAR1, RLM1, MOT1, IRC15, SWI1, CIT3, ICL2, REC8, CSR2, VMA13, YPR064W, ROX1, TEF1, CLB2, ASN1, SUE1, URN1,
TIF3, HED1, ACS1, CDC19, SSA1, EFB1, YAT1, HOI1, ATG8, ILS1, PRX1, PET9, YBL029C-A, FUS3, ACH1, GAL7, GAL10, GAL1, SIP4, TDH1, IRC8, SDH9, YDR524C-B, MIN10, YIL046W-A,
DPI8, LSO1, YLR264C-A, YLR285C-A, YML100W-A, GIP2, MCO10, SPO24, YBR196C-B, WIP1, YER145C-A

 (Xie 1999, PMID 10562556). Strain S288c. Genes regulated, sign not stated (1):
NDT80

Northern blot - wt vs TF mutant (indirect evidence; Xie 1999, PMID 10562556). Strain S288c. Condition: SD medium; mid-log phase. Genes negatively regulated (1):
HOP1

Enzyme activity - wt vs TF mutant (indirect evidence; Messenguy 2000, PMID 10809695). Strain S288c. Condition: M.ammonia medium - All yeast strains were grown on minimal medium containing 3% glucose, vitamins, mineral traces, and 0.02 M (NH4)2SO4. Genes negatively regulated (1):
CAR2

lacZ - wt vs TF mutant (indirect evidence; Messenguy 2000, PMID 10809695). Strain S288c. Condition: M.ammonia medium - All yeast strains were grown on minimal medium containing 3% glucose, vitamins, mineral traces, and 0.02 M (NH4)2SO4. Genes negatively regulated (1):
CAR1

Northern blot - wt vs TF mutant (indirect evidence; Elkhaimi 2000, PMID 10931932). Strain FT5. Condition: 75 microM inositol and 1 mM choline. Genes negatively regulated (1):
INO2

lacZ - wt vs TF mutant (indirect evidence; Elkhaimi 2000, PMID 10931932). Strain FT5. Condition: medium lacking inositol and choline. Genes positively regulated (1):
CHO1

Northern blot - wt vs TF mutant (indirect evidence; Goldmark 2000, PMID 11081629). Strain W303. Condition: YEPD; 30.C; early-log phase. Genes negatively regulated (9):
SPO11, SPO12, REC104, HOP1, INO1, IME2, IME1, SPO1, SIP4

Enzyme activity - wt vs TF mutant (indirect evidence; Eiznhamer 2001, PMID 11251853). Strain S288c. Condition: cells grown in uracil minus synthetic media lacking inositol and choline. Genes positively regulated (1):
INO2

lacZ - wt vs TF mutant (indirect evidence; Pak 2002, PMID 12192041). Strain S288c. Condition: YPD medium; mid-log phase. Genes negatively regulated (1):
HOP1

Microarray analysis - wt vs TF mutant (indirect evidence; Williams 2002, PMID 12370439). Strain W303. Condition: Cells grown in YPD medium to late log phase. Genes negatively regulated (18):
YBR116C, ADY2, FMP16, MEI4, IGD1, IME4, SOL4, PKP1, YLR030W, SHH4, PIG1, SNO1, SPG4, BSC4, NDJ1, YOR338W, SSA3, HSP26

Microarray analysis - wt vs TF mutant (indirect evidence; Williams 2002, PMID 12370439). Strain W303. Condition: Cells grown in YPAcetate medium to late log phase. Genes negatively regulated (6):
MSH4, SPO22, INO1, IME2, YML089C, OPT2

Microarray analysis - wt vs TF mutant (indirect evidence; Williams 2002, PMID 12370439). Strain SK1. Condition: Cells grown in YPD medium to late log phase. Genes positively regulated (1):
REV1

Enzyme activity - wt vs TF mutant (indirect evidence; Kaadige 2003, PMID 12694624). Strain S288c. Condition: All cultures were grown at 30°C in complete synthetic media lacking 75 mM inositol and 1 mM choline (I+ C+). Genes positively regulated (1):
INO2

lacZ - wt vs TF mutant (indirect evidence; Shimizu 2003, PMID 12799429). Strain S288c. Condition: YPD medium; mid-log phase. Genes negatively regulated (1):
HOP1

 (Pnueli 2004, PMID 15169885). Strain S288c. Genes regulated, sign not stated (1):
INO1

lacZ - wt vs TF mutant (indirect evidence; Pnueli 2004, PMID 15169885). Strain S288c. Condition: Yeast cells were grown in medium with acetate (SA). Genes positively regulated (1):
RPD3

lacZ - wt vs TF mutant (indirect evidence; Park 1992, PMID 1579492). Strain S288c. Condition: Cells were grown in YNB with Glutamate as nitrogen source at a final concentration of 0.1 %. Genes positively regulated (1):
CAR1

RT-PCR - wt vs TF mutant (indirect evidence; Carrozza 2005, PMID 16314178). Strain S288c. Condition: YPD medium; mid-log phase. Genes negatively regulated (1):
INO1

Northern blot - wt vs TF mutant (indirect evidence; Tevzadze 2007, PMID 17179081). Strain S288c. Condition: SPO (sporulation) medium. Genes negatively regulated (1):
SPO1

Northern blot - wt vs TF mutant (indirect evidence; Yukawa 2009, PMID 19202282). Strain MYC500. Condition: YPA 2% potassium acetate instead of the glucose in YPD) 28.C. Genes negatively regulated (8):
RIM4, INO1, SFC1, CAT2, CRC1, ACS1, YAT1, SIP4

Northern blot - wt vs TF mutant (indirect evidence; Yukawa 2009, PMID 19202282). Strain MYC500. Condition: YPD 28.C. Genes negatively regulated (1):
INO1

Microarray analysis - wt vs TF mutant (indirect evidence; Reimand 2010, PMID 20385592). Strain S288c. Condition: YPD medium; mid-log phase. Genes positively regulated (4):
YML116W-A, YDR034C-D, YGR161C-D, YDR210C-D

RT-PCR - wt vs TF mutant (indirect evidence; Munding 2010, PMID 21123654). Strain S288c. Condition: Cells in early meiosis. Genes positively regulated (11):
PCH2, MEI4, DMC1, MND1, SAE3, SPO22, URA2, ECM9, OSW2, GMC2, SPO1

Western blot - wt vs TF mutant (indirect evidence; Bartholomew 2012, PMID 22733735). Strain S288c. Condition: Cells under nitrogen limitation. Genes negatively regulated (1):
ATG8

RT-PCR - wt vs TF mutant (indirect evidence; Munding 2013, PMID 23891561). Strain S288c. Condition: YPD. Genes negatively regulated (3):
PCH2, MEI4, SPO22

RT-PCR - wt vs TF mutant (indirect evidence; Law 2014, PMID 24298021). Strain S288c. Condition: mid-log phase. Genes negatively regulated (1):
CAR1

RT-PCR - wt vs TF mutant (indirect evidence; Jin 2014, PMID 24881874). Strain S288c. Condition: Nitrogen starvation in a DELTAume6 background. Genes negatively regulated (4):
ATG14, ATG9, ATG1, ATG7

RT-PCR - wt vs TF mutant (indirect evidence; Lardenois 2015, PMID 25477386). Strain S288c. Condition: YPA growth, meiotic isoform. Genes negatively regulated (1):
MCM5

Microarray analysis - wt vs TF mutant (indirect evidence; Becker 2015, PMID 25662576). Strain S288c. Condition: YPA growth. Genes negatively regulated (18):
MCH1, TLD1, SDT1, VPS73, MET30, STS1, DAS1, BNA2, PDC1, NCW2, PIG1, PUN1, NGK1, RSF1, CUZ1, ZPS1, PDR10, NTH2

Microarray analysis - wt vs TF mutant (indirect evidence; Becker 2015, PMID 25662576). Strain S288c. Condition: YPD. Genes negatively regulated (1):
DIF1

Microarray analysis - wt vs TF mutant (indirect evidence; Lardenois 2015, PMID 25957495). Strain S288c. Condition: YPA growth. Genes positively regulated (15):
SEO1, MRPL32, MRPL11, PRM7, RMD9, IMD2, YJL213W, MRPL49, BUD4, YLL053C, MRPL17, ATP23, MRPL40, MSY1, CHS2

Microarray analysis - wt vs TF mutant (indirect evidence; Lardenois 2015, PMID 25957495). Strain S288c. Condition: SPII 4h growth. Genes negatively regulated (4):
YAL065C, PRY2, CTS1, SIP18

Microarray analysis - wt vs TF mutant (indirect evidence; Lardenois 2015, PMID 25957495). Strain S288c. Condition: SPII 10h growth. Genes negatively regulated (13):
AGP2, DUR12, UTR2, AIM17, DAL4, DAL7, MET14, SSA2, TIS11, PUT1, CYS3, RFA1, HTA2

Microarray analysis - wt vs TF mutant (indirect evidence; Lardenois 2015, PMID 25957495). Strain S288c. Condition: SPII 10h growth. Genes positively regulated (7):
DTR1, SPS22, GTO1, SFK1, MRPS17, TEP1, CMC4

Microarray analysis - wt vs TF mutant (indirect evidence; Lardenois 2015, PMID 25957495). Strain S288c. Condition: YPA growth. Genes negatively regulated (3):
GPX2, GAP1, YOR019W

Microarray analysis - wt vs TF mutant (indirect evidence; Lardenois 2015, PMID 25957495). Strain S288c. Condition: SPII 8h growth. Genes positively regulated (7):
MPH2, CLB6, YGR153W, EFG1, ANB1, APC2, RPS19A

Microarray analysis - wt vs TF mutant (indirect evidence; Lardenois 2015, PMID 25957495). Strain S288c. Condition: SPII 8h growth. Genes negatively regulated (5):
YCF1, TMT1, MGA1, NCA3, MET3

Microarray analysis - wt vs TF mutant (indirect evidence; Lardenois 2015, PMID 25957495). Strain S288c. Condition: YPD. Genes negatively regulated (1):
ULI1

RT-PCR - wt vs TF mutant (indirect evidence; Lardenois 2015, PMID 25957495). Strain S288c. Condition: YPA growth. Genes negatively regulated (1):
HFM1

RT-PCR - wt vs TF mutant (indirect evidence; Lardenois 2015, PMID 25957495). Strain S288c. Condition: YPD. Genes negatively regulated (1):
FKS3

RT-PCR - wt vs TF mutant (indirect evidence; Lardenois 2015, PMID 25957495). Strain S288c. Condition: SPII medium. Genes negatively regulated (1):
CSM4

RT-PCR - wt vs TF mutant (indirect evidence; Bernard 2015, PMID 26649943). Strain S288c. Condition: mid-log phase - YPD. Genes negatively regulated (3):
ATG1, ATG32, ATG8

BETA-galactosidase assay (indirect evidence; Ravi 2019, PMID 30879088). Strain BY4741. Condition: synthetic complete medium-Ura 30 .C for 4 h. Genes negatively regulated (1):
INO1

BETA-galactosidase assay (indirect evidence; Ravi 2019, PMID 30879088). Strain BY4741. Condition: synthetic complete medium-Ura with 75 microM inositol, 30 .C for 4 h. Genes negatively regulated (1):
INO1

RT-PCR - wt vs TF mutant (indirect evidence; Willis 2020, PMID 32160104). Strain W303. Condition: SD medium. Genes negatively regulated (1):
ATG8

RT-PCR - wt vs TF mutant (indirect evidence; Willis 2020, PMID 32160104). Strain W303. Condition: SD medium + 2.5mg/L rapamycin. Genes negatively regulated (1):
ATG8

RT-PCR - wt vs TF mutant (indirect evidence; Kim 2021, PMID 32240040). Strain BY4741. Condition: SD medium. Genes negatively regulated (1):
ATG8

RT-PCR - wt vs TF mutant (indirect evidence; Kim 2021, PMID 32240040). Strain BY4741. Condition: SD medium - N (nitrogen starvation for 2h). Genes negatively regulated (1):
ATG8

RT-PCR - wt vs TF mutant (indirect evidence; Cheng 2021, PMID 33557922). Strain YS58. Condition: SC medium. Genes positively regulated (2):
IME4, BUD21

RT-PCR - wt vs TF mutant (indirect evidence; Cheng 2021, PMID 33557922). Strain YS58. Condition: SC medium + 87 mM acetic acid (pH 4.2) for 4 h. Genes positively regulated (2):
IME4, BUD21

RT-PCR - wt vs TF overexpression (indirect evidence; Cheng 2021, PMID 33557922). Strain YS58. Condition: SC medium. Genes positively regulated (2):
IME4, BUD21

RT-PCR - wt vs TF overexpression (indirect evidence; Cheng 2021, PMID 33557922). Strain YS58. Condition: SC medium + 87 mM acetic acid (pH 4.2) for 4 h. Genes positively regulated (3):
IME4, BUD21, BEM4

RT-PCR - wt vs TF mutant (indirect evidence; Cheng 2021, PMID 33557922). Strain YS58. Condition: SC medium. Genes negatively regulated (1):
BEM4

RT-PCR - wt vs TF mutant (indirect evidence; Cheng 2021, PMID 33557922). Strain YS58. Condition: SC medium + 87 mM acetic acid (pH 4.2) for 4 h. Genes negatively regulated (1):
BEM4

RT-PCR - wt vs TF overexpression (indirect evidence; Cheng 2021, PMID 33557922). Strain YS58. Condition: SC medium. Genes negatively regulated (1):
BEM4

lacZ - wt vs TF mutant (indirect evidence; Raithatha 2021, PMID 33941619). Strain DSY1700. Condition: SD medium. Genes negatively regulated (1):
IME2

RT-PCR - wt vs. TF mutant (indirect evidence; Yamada 2022, PMID 35336175). Strain FY1679-28C. Condition: YPG (rho+ cells), 30.C, until logarithmic phase. Genes positively regulated (1):
RPS9B

RT-PCR - wt vs. TF mutant (indirect evidence; Yamada 2022, PMID 35336175). Strain FY1679-28C. Condition: YPG (rho+ cells), 30.C, until logarithmic phase. Genes negatively regulated (5):
SNQ2, PDR1, YOR1, PDR5, PDR3

RT-PCR - wt vs. TF mutant (indirect evidence; Yamada 2022, PMID 35336175). Strain FY1679-28C. Condition: YPD (rho+ cells), 30.C, until logarithmic phase. Genes negatively regulated (2):
PDR5, PDR10

lacZ - wt vs TF mutant (indirect evidence; Chidambaram 2022, PMID 35416329). Strain BY4741. Condition: SD medium. Genes positively regulated (1):
OPI3

lacZ - wt vs TF mutant (indirect evidence; Chidambaram 2022, PMID 35416329). Strain BY4741. Condition: SD-Ura medium containing 2% glucose, mid-log phase. Genes positively regulated (1):
OPI3

Beta-gal - wt vs TF mutant (indirect evidence; Chidambaram 2022, PMID 35416329). Strain BY4741. Condition: SD medium. Genes positively regulated (1):
OPI3

RNA-seq analysis - WT vs TF Under-expression (indirect evidence; PMID 37431893). Strain SK1. Condition: Meiotic 6h: Cells were transitioning from premeiotic starvation into meiosis. They were grown in YPD for ~24 h to saturation, then inoculated into BYTA (1% yeast extract, 2% bacto tryptone, 1% potassium acetate, 50 mM potassium phthalate) at OD600 = 0.25 and grown 16–18 h at 30 °C to OD600 ≥ 5. Cells were then pelleted, washed with sterile water, and resuspended in SPM (2% KOAc, 0.02% raffinose, amino acid supplements, pH 7) at OD600 = 1.85, shaken at 30 °C and 275 rpm. At 0.5 h in SPM, β-estradiol (5 nM) and auxin (200 µM) were added simultaneously, followed by CuSO4 (50 µM) at 2 h to trigger IME1/4 expression and meiotic entry. Sampled at 6 h. Genes positively regulated (13):
YDL186W, SPS2, RRT5, YGL138C, MUP1, SPR3, JIP3, GAS4, LDS2, SSP2, ECM8, IRC18, YAR010C

RNA-seq analysis - WT vs TF Under-expression (indirect evidence; PMID 37431893). Strain SK1. Condition: Meiotic 6h: Cells were transitioning from premeiotic starvation into meiosis. They were grown in YPD for ~24 h to saturation, then inoculated into BYTA (1% yeast extract, 2% bacto tryptone, 1% potassium acetate, 50 mM potassium phthalate) at OD600 = 0.25 and grown 16–18 h at 30 °C to OD600 ≥ 5. Cells were then pelleted, washed with sterile water, and resuspended in SPM (2% KOAc, 0.02% raffinose, amino acid supplements, pH 7) at OD600 = 1.85, shaken at 30 °C and 275 rpm. At 0.5 h in SPM, β-estradiol (5 nM) and auxin (200 µM) were added simultaneously, followed by CuSO4 (50 µM) at 2 h to trigger IME1/4 expression and meiotic entry. Sampled at 6 h. Genes negatively regulated (5):
CPS1, DAL5, GAL2, GAL7, GAL10

CAT - wt vs TF mutant (indirect evidence; Jackson 1996, PMID 8614637). Strain S288c. Condition: SC medium; mid-log phase. Genes positively regulated (1):
INO2

Slot blot - wt vs TF mutant (indirect evidence; Jackson 1996, PMID 8614637). Strain S288c. Genes regulated, sign not stated (1):
CHO1

Northern blot - wt vs TF mutant (indirect evidence; Jackson 1996, PMID 8614637). Strain S288c. Condition: SC medium; mid-log phase. Genes positively regulated (1):
CHO2

CAT - wt vs TF mutant (indirect evidence; Jackson 1996, PMID 8614637). Strain S288c. Condition: Complete medium + 75mM inositol + 1mM choline. Genes negatively regulated (1):
INO1

Northern blot - wt vs TF mutant (indirect evidence; Jackson 1996, PMID 8614637). Strain S288c. Condition: Complete medium + 75mM inositol + 1mM choline. Genes positively regulated (1):
OPI3

Northern blot - wt vs TF mutant (indirect evidence; Steber 1995, PMID 8618927). Strain S288c. Condition: Sporulation medium 26h. Genes positively regulated (1):
DIT1

Northern blot - wt vs TF mutant (indirect evidence; Steber 1995, PMID 8618927). Strain S288c. Condition: Sporulation medium 20h. Genes positively regulated (1):
SPS2

Northern blot - wt vs TF mutant (indirect evidence; Steber 1995, PMID 8618927). Strain S288c. Condition: Sporulation medium 2h. Genes negatively regulated (1):
SPO11

Northern blot - wt vs TF mutant (indirect evidence; Steber 1995, PMID 8618927). Strain S288c. Condition: Sporulation medium 24h. Genes negatively regulated (1):
SPO13

Northern blot - wt vs TF mutant (indirect evidence; Steber 1995, PMID 8618927). Strain S288c. Condition: Sporulation medium 8h. Genes negatively regulated (1):
IME1

Enzyme activity - wt vs TF mutant (indirect evidence; Dubois 1997, PMID 9065690). Strain S288c. Condition: cells grown on ammonia (basal, repressing conditions). Genes negatively regulated (1):
CAR1

lacZ - wt vs TF mutant (indirect evidence; Sweet 1997, PMID 9343383). Strain S288c. Condition: SC medium; mid-log phase. Genes positively regulated (1):
PHR1

lacZ - wt vs TF mutant (indirect evidence; Kratzer 1997, PMID 9427394). Strain S288c. Condition: SCD medium. Genes negatively regulated (1):
ACS1

Northern blot - wt vs TF mutant (indirect evidence; Hepworth 1998, PMID 9742092). Strain S288c. Condition: vegetative cells, grown in YEPD. Genes negatively regulated (1):
HOP1

Microarray analysis - wt vs TF mutant (indirect evidence; Williams 2002, PMID 12370439). Strain SK1. Condition: Cells grown in YPAcetate medium to late log phase. Genes negatively regulated (64):
YBR116C, PCH2, SUL1, ADY2, FMP16, PHO92, ECM11, SDD1, MEI4, DMC1, IGD1, ZIP2, IME4, HOP2, ECL1, SOL4, RIM4, SPO11, SPO13, SPO16, REC104, HOP1, PKP1, ULP2, VLD1,
YIR016W, PTK1, MTC2, OSI1, YKR005C, DAL80, RNP1, RRT7, YLR030W, RRN5, SHH4, PIG1, PUN1, YLR444C, GMC2, SNO1, SRT1, SPG4, REC114, BSC4, SLZ1, PHO91, YOL131W, NDJ1, YOL024W,
MPC54, YOR338W, MEK1, PRE10, MEI5, CAR1, SMA1, HST2, REC8, YPR027C, ACS1, ATG8, HSP26, ECM8

Microarray analysis - wt vs TF mutant (indirect evidence; Williams 2002, PMID 12370439). Strain SK1. Condition: Cells grown in YPD medium to late log phase. Genes negatively regulated (51):
PCH2, YBR284W, SUL1, PHO92, ECM11, SDD1, DMC1, MSH4, ZIP2, HOP2, ECL1, RIM4, SPO11, SPO13, SPO16, REC104, SPO22, HOP1, ULP2, ATG45, VLD1, DAL3, INO1, IME2, MTC2,
OSI1, YKR005C, RNP1, PUN1, GMC2, YML089C, SRT1, SLZ1, COX5A, SPO1, YOL131W, MPC54, MEK1, PRE10, YIG1, MEI5, CAR1, IRC15, REC8, YPR027C, SUE1, GPH1, OPT2, ACS1, ATG8,
SIP4

Microarray analysis - WT vs TF Deletion (indirect evidence; Reimand 2010, PMID 20385592). Strain BY4741; S288C; R1158. Condition: Standard YPD conditions Dataset ewxtracted from The Longhorn Array Database (LAD). Transcription factor gene deletion. Genes negatively regulated (457):
PAU8, YBR090C, PHO5, YBR096W, YBR116C, MEC1, SSE2, YBR184W, PCH2, YBR197C, OM14, SWC5, YBR232C, RIB5, CTP1, COS2, PRD1, PEX34, KTA1, YCL041C, ATG22, AGP1, ADY2, TVS1, PAU3,
GGC1, BDF2, PST2, CPP3, ARO3, PST1, EMC10, ILT1, TVP15, GLO2, YDR360W, TSA2, PRB1, SOM1, MIG3, MEI4, GPP2, MET6, MAG1, DMC1, YER188W, COS4, DDI3, SNZ3, GAT1,
HSP12, MSH4, IGD1, YFR018C, ULI1, MET10, RPL2A, YFR035C, STR3, MND1, ARI1, LYS5, VPS73, YGL081W, ALG2, PYC1, YGL052W, VIR1, HOP2, PEX31, UGA1, POP6, SCM4, CLD1, FHN1,
YGR139W, THI4, YHB1, MIC26, LSC2, YGR269W, PAU12, COS6, COS8, DFP4, YHL037C, RIM4, SPO11, DUR3, SPO13, ARG4, YHI9, YHR054C, SAE3, DSE2, SPO16, REC104, PTH1, SMN1, PHO12,
PAU14, IMA3, SOA1, YIL165C, NIT1, YIL163C, SUC2, AIM20, COA1, GUT2, RRD1, VPR1, MCM10, RPL40A, SLN1, ATG32, PAN6, NDC80, SSL2, CCT2, YIL141W, AXL2, REV7, TPM2, TMA108,
OM45, FLX1, RPL16A, CSM2, ASG1, MET18, RRT14, KGD1, AYR1, SIM1, QDR2, QDR1, RHO3, PRM5, HIS5, NUP159, POR2, HOS4, COX5B, HPM1, SEC24, YIL108W, PFK26, MOB1, DPH1,
YIL102C, XBP1, YIL100W, FMC1, BMT5, LYS12, RSM25, YIL092W, UTP25, ICE2, YIL089W, AVT7, AIM19, YIL086C, KTR7, SDS3, CAB2, AIR1, THS1, RCI37, SEC28, RPN2, SER33, HOP1, PCI8,
MAM33, RPS24B, YIL067C, EFM4, ARC15, VHR1, GPP1, RPL34B, DFG10, SYG1, MET30, AGE2, CBR1, PKP1, GVP36, APQ12, TED1, NOT3, CST6, CKA1, BCY1, YIL032C, ULP2, SSM4, EMC5,
ATG45, YKE4, TIM44, RPB3, HIS6, FAF1, RPL2B, VID28, SNL1, BAR1, MNT3, TIR3, DOT5, EST3, URM1, NAS2, YIA6, EPS1, BET1, CFD1, YIL001W, SGN1, MPH1, AIM21, DJP1,
IST3, PRI1, MSL1, DSN1, STS1, SQT1, GAT4, VLD1, YIR016W, MET28, YAP5, MRS1, SEC11, INA22, YVH1, DAL2, DCG1, DAL3, MGA2, LYS1, NRE1, IRC24, HYR1, GTT1, YIR042C,
YIR043C, YIR044C, VTH2, INO1, MTC1, IME2, GSM1, MEF2, LSB6, CYR1, YJR038C, MET5, DAN1, THI11, HXT16, SOR1, YKL162C-A, APE1, MDH1, HOT13, LHS1, MSN4, PUT3, MET14, FOX2,
YSR3, ECM4, PTR2, RPL40B, RNP1, UBI4, RIX7, RRT7, COX19, PUF3, UBR2, PAU23, CSF1, SUL2, KIN2, USB1, PUT1, ASP3-1, YLR156W, ASP3-2, ASP3-3, YLR159W, ASP3-4, YLR161W, UPS2,
TAG1, RED1, PIG1, YLR282C, PUT7, YLR297W, ECM38, NKP2, REC102, ATG33, ATP10, CST9, PUN1, CAR2, LSM3, GMC2, NBP1, YLR460C, PAU4, COS3, YML131W, TSL1, RPM2, YML090W, YML089C,
AIM33, CAT2, SPO20, PEX9, RCH1, YET2, AAC1, ARG7, CTF13, SNO1, SNZ1, MTG1, SRT1, REC114, ERG29, LDO45, LDO16, ALD2, GCV2, ICY1, HFA1, YMR245W, GPI12, TDA1, PRC1,
YMR306C-A, YNL337W, COS1, DDI2, SNO2, SNZ2, THI12, VNX1, BXI1, ALP1, BSC4, MER1, SLZ1, YNL195C, YGP1, CUZ1, YNL150W, PGA2, YNL033W, YNL019C, SPO1, CIT1, ARE2, BIO4, YNR066C,
YNR071C, HXT17, PAU6, YOL163W, PAU20, CSS3, IMA2, HXT11, HPF1, YOL131W, MCH4, INO4, YOL107W, NDJ1, PHM7, ARG1, AIM39, PFA4, YSP3, AUS1, ERP4, RTS2, ODC2, HES1, MCH5,
FAA1, PDR10, YOR338W, UBC11, PYK2, MEK1, TFB6, ALD4, YOR387C, FDH1, YOR389W, FEX1, PAU21, FEX2, ATG41, DDC1, PPT2, ODC1, MEI5, CAR1, YPL088W, GPI2, LEE1, ERG10, CTF19,
IRC15, HST2, REC8, YPR015C, ATP20, YPR027C, YPR071W, ACS1, SSA1, PRM9, YAR053W, PHO11, MIX23, PRX1, ECM13, PET9, UGA2, YBR062C, ALG14, SIP4, ARG3, PRY1, ICS3, LOH1, YPL276W,
FDH2, IMP21, YGR109W-A, YIL171W, HXT12, YIL082W, YLL047W

Microarray analysis - WT vs TF Deletion (indirect evidence; Reimand 2010, PMID 20385592). Strain BY4741; S288C; R1158. Condition: Standard YPD conditions Dataset ewxtracted from The Longhorn Array Database (LAD). Transcription factor gene deletion. Genes positively regulated (254):
FES1, GDT1, GPX2, TSC10, PHO89, CHA1, VAC17, APA1, CIT2, YCR018C-A, YDL241W, BRE4, SSB1, PAR32, SYO1, YDR034C-A, IPT1, GRX3, EKI1, HMO1, UME6, CFT1, YDR340W, MOR1, HPT1,
SIT1, GCD11, TPA1, ALD5, GLE2, YER138W-A, MYG1, YFR056C, IRC7, ZRT1, CDC55, MRM2, COQ8, YGK1, AFT1, OCH1, LEU1, THG1, ADE6, VHT1, YGR079W, YGR117C, YGR122C-A, YGR137W, CYS4,
NSR1, YGR160W, YGR210C, ZPR1, MES1, FOL2, ERC1, GGA2, ARO9, YHR145C, MPC2, SOL3, GND1, YIL060W, MNN5, RPL17B, VPS35, SFH5, RBH2, URB2, TAH11, YJR071W, HMS2, BAT2, URA1,
MCR1, OAC1, AAT1, PHD1, TCD2, YKR012C, PRY2, RHO4, OMA1, GPI13, PAM18, NFG1, ALT1, ICT1, ERG27, YLR101C, AVL9, TIS11, YLR152C, EMG1, NOP56, FRE1, CPR6, YLR217W, UCC1,
MAP1, HAP1, NMA1, YLR334C, GAS2, BUD8, ILV5, ADE13, DUS4, UTP21, INA1, URA4, CNA1, PDP3, BUL2, MDM1, IMD4, SUR7, AMD1, AIM34, PLB2, HXT2, MSN2, MCM1, YMR046W-A,
ERB1, FET3, ABF2, AIP1, UTP15, STO1, POM152, RRB1, YMR158C-A, DDR48, YMR173W-A, DML1, GAS3, ERG8, RRP5, RSN1, FET4, PHA2, PDR17, KEX2, YNL235C, PPN2, YNL194C, IPI3, AAH1,
KRE33, SPC98, RPS7B, YDJ1, PUB1, SIS1, NRM1, CPR8, POP2, ENB1, RIB4, MDH2, SMF1, YOL106W, WRS1, RFC4, RIB2, YOL036W, YOL035C, YOL013W-A, MDM12, CSI2, HIR2, WHI2, RKI1,
SER1, MKK1, VPH1, YTM1, MUM3, MBF1, NOP58, VTS1, PRT1, MRS6, NDD1, SAM3, SAM4, DIP5, YPL245W, NEW1, MEX67, CDC60, PRM4, SSE1, SVL3, TFC8, PDH1, YPR002C-A, APL4,
TIF5, TAH18, YPR123C, URN1, YBL107W-A, YBL077W, YBL070C, AST1, PIN4, LSM2, UTP20, TRM7, TAT1, UBC4, RFC5, LAS21, MTR4, YAR009C, YDR098C-A, YDR170W-A, YDR210C-C, YDR365W-B, YDR365W-A, YER138C, YER137C-A,
YER159C-A, YGR038C-A, YAR010C, YGR027W-A, YJR027W, YJR028W, YJR026W, YLR035C-A, YLR157C-A, YLR227W-A, YLR256W-A, YML040W, YMR045C, YNL054W-A, YOL103W-B, YOL103W-A, YOR142W-B, YOR343W-B, YPL257W-B, YBL005W-A, YBR012W-B, YHR214C-B, YHR214C-C, YJR029W, YML045W-A,
YMR046C, YMR050C, YOR192C-B, YPR158W-B

Microarray analysis - WT vs TF Deletion (indirect evidence; Lardenois 2015, PMID 25957495). Strain SK1. Condition: Grown in sporulation medium (SPII for 10 h) under standard conditions. Transcription factor gene deletion. Genes negatively regulated (1409):
PAU8, YAL064W, YBR096W, EXO84, SND3, IML3, AIM3, CMD1, ALG1, TEF2, MUD1, SHE3, CKS1, YBR137W, YBR138C, MRPS9, APD1, SLI15, CDC28, TOS1, YSY6, NPL4, SEC66, UMP1, SWD3,
EHT1, SMP1, MBA1, PCH2, GDT1, NTC20, MCM7, COS111, LDH1, HPC2, ATG12, PDB1, SWC5, AAG1, DUT1, RIB5, SHG1, HSM3, DPB3, DUG2, SSH1, YBR284W, APM3, PHO89, MAL33,
COS2, GEX1, VAC17, MIC10, PRD1, KAR4, PBN1, EMC1, MGR1, PDI1, ATG22, BIK1, FUS1, AGP1, KCC4, NFS1, BUD3, CIT2, ADY2, MAK32, PET18, MAK31, FEN2, RBK1, YIH1,
TVS1, HCM1, SED4, IMG2, AHC2, CSM1, CDC39, CDC50, OCA4, ADH7, COS7, SOR2, THI13, GYP7, MFG1, OST4, SHS1, WHI4, DTD1, GDH2, YDL211C, UGA4, YDL199C, GGC1, NUS1,
UFD2, INH1, GID12, DLD1, RPN5, COP1, CCT4, RGT2, ARF2, RDI1, CDC53, PCL2, CDC48, HNT1, HEM25, CYK3, RRP42, TMA17, PHO2, QRI7, POL3, DUN1, GET3, SNU23, RPN6,
PMT1, PMT5, RAM1, CBS1, COX9, IDP1, YDL057W, MCH1, PBP4, SIT4, NPC2, FAD1, SIR2, BSC1, RPN4, ERP3, CDC7, GRX6, RPT2, ATP16, MCD1, NTH1, YRB1, GAL3, PSF1,
REG1, RSM10, RPC11, DBF4, LCB2, PAA1, SNF11, SED1, SHU2, AFR1, ILT1, UBC13, BMH2, DPB4, FIN1, YDR131C, MRX16, MTQ2, DOP1, PEX7, KGD2, CTH1, SEC5, CDC37, STB3,
ARG82, SDH4, CSN9, NVJ3, SCC2, CDC1, UPS3, VPS64, SPC19, MSC2, MSS4, CPP2, GCD6, ADR1, COX20, PRP42, MRPL7, PAM1, RMD5, YAP6, HEL2, TLD1, RNH202, MGP12, RTT103,
ATP5, CFT1, PMT7, GIC2, PIB1, RAD34, YFT2, TIM11, YCG1, HXT7, HXT6, HXT3, SVF1, PAL1, YPS7, SBE2, YPQ2, TRR1, SPC110, SEM1, FRQ1, ARH1, ATP17, MUS81, RPT3,
URH1, YDR415C, RPN9, GPI17, PPM1, LRS4, APT2, MFA1, TLG1, SDC1, PHO8, VPS52, VPS60, PLM2, LPP1, GIN4, SDH7, GRH1, URC2, SNA2, HLR1, QCR7, CAB1, YRF1-1, HPA3,
SIT1, PRB1, YEF1, CYC7, RAD23, MCM3, RIP1, UBC8, GCN4, MIT1, PMI40, FMP52, PAC2, NTF2, YER010C, PRE1, AFG3, ISC1, RPN3, PRO3, YAT2, CHO1, SAH1, MEI4, ACA1,
ISD11, PIC2, RNR1, TDA2, ILV1, AIM11, PUP3, RAD51, SWI4, TMN3, AVT6, VFA1, COM2, YER134C, EMP65, MAG1, DDI1, UBP5, LSM5, SCC4, SPT15, UBP3, ADK2, PDA1, YRF1-2,

Systematic name: YDR207C
Product: DNA-binding transcriptional regulator UME6
